Pathway: UMP biosynthesis via de novo pathway
Organism: Oryza sativa subsp. japonica (Rice)

Class: Pyrimidine metabolism

Sub-pathway: (S)-dihydroorotate from bicarbonate
Step 1 of 3: Carbamoyl phosphate synthase small chain, chloroplastic, gene CARA (Os02g0708100), UniProt Q6YV23, EC 6.3.5.5
  hydrogencarbonate + L-glutamine + 2 ATP + H2O = carbamoyl phosphate + L-glutamate + 2 ADP + phosphate + 2 H(+) [RHEA:18633]
  L-glutamine + H2O = L-glutamate + NH4(+) [RHEA:15889]
  Location: Plastid, chloroplast
Step 2 of 3: Aspartate carbamoyltransferase, chloroplastic, gene PYRB (Os08g0248800), UniProt Q9LD61, EC 2.1.3.2
  carbamoyl phosphate + L-aspartate = N-carbamoyl-L-aspartate + phosphate + H(+) [RHEA:20013]
  Regulation: Feedback inhibited by UMP.
  Location: Plastid, chloroplast
  Function: Catalyzes the condensation of carbamoyl phosphate and aspartate to form carbamoyl aspartate and inorganic phosphate, the committed step in the de novo pyrimidine nucleotide biosynthesis pathway.
  Evidence for the pathway: by similarity
Step 3 of 3: Dihydroorotase, mitochondrial, gene PYRC (Os01g0747500), UniProt Q0JJD1, EC 3.5.2.3
  (S)-dihydroorotate + H2O = N-carbamoyl-L-aspartate + H(+) [RHEA:24296]
  Cofactors: Zn(2+)
  Location: Mitochondrion

Sub-pathway: orotate from (S)-dihydroorotate (quinone route)
Step 1 of 1: Dihydroorotate dehydrogenase (quinone), mitochondrial, gene PYRD (Os04g0676300), UniProt Q7XKC8, EC 1.3.5.2
  (S)-dihydroorotate + a quinone = orotate + a quinol [RHEA:30187]
  Cofactors: FMN
  Location: Mitochondrion inner membrane; Single-pass membrane protein

Sub-pathway: UMP from orotate
Step 1 of 2: Uridine 5'-monophosphate synthase, gene UMPS1 (Os01g0951200), UniProt Q9LDN2, EC 2.4.2.10, 4.1.1.23
  orotidine 5'-phosphate + diphosphate = orotate + 5-phospho-alpha-D-ribose 1-diphosphate [RHEA:10380]
  orotidine 5'-phosphate + H(+) = UMP + CO2 [RHEA:11596]
Step 1 of 2: Uridine 5'-monophosphate synthase, gene UMPS2 (Os01g0951400), UniProt Q8RZA1, EC 2.4.2.10, 4.1.1.23
  orotidine 5'-phosphate + diphosphate = orotate + 5-phospho-alpha-D-ribose 1-diphosphate [RHEA:10380]
  orotidine 5'-phosphate + H(+) = UMP + CO2 [RHEA:11596]
Step 2 of 2: Uridine 5'-monophosphate synthase, gene UMPS1 (Os01g0951200), UniProt Q9LDN2, EC 2.4.2.10, 4.1.1.23
  orotidine 5'-phosphate + diphosphate = orotate + 5-phospho-alpha-D-ribose 1-diphosphate [RHEA:10380]
  orotidine 5'-phosphate + H(+) = UMP + CO2 [RHEA:11596]
Step 2 of 2: Uridine 5'-monophosphate synthase, gene UMPS2 (Os01g0951400), UniProt Q8RZA1, EC 2.4.2.10, 4.1.1.23
  orotidine 5'-phosphate + diphosphate = orotate + 5-phospho-alpha-D-ribose 1-diphosphate [RHEA:10380]
  orotidine 5'-phosphate + H(+) = UMP + CO2 [RHEA:11596]
